EC 5.1.3.8, N-acylglucosamine 2-epimerase (SABIO-RK enzyme)
Other names: N-acyl-D-glucosamine 2-epimerase; acylglucosamine 2-epimerase; N-acetylglucosamine 2-epimerase
Class: Isomerases > Racemases and epimerases > Acting on carbohydrates and derivatives

Reactions measured:
- N-Acetyl-D-glucosamine <-> N-Acetyl-D-mannosamine
- N-Acyl-D-glucosamine <-> N-Acyl-D-mannosamine